Equation: 5 malonyl-CoA + 5 H(+) = naphthalene-1,3,6,8-tetrol + 5 CO2 + 5 CoA + H2O
Left side:
- 5 x malonyl-CoA [malonyl-CoA(5−)]: CHEBI:57384; formula C24H33N7O19P3S, charge -5; SMILES CC(C)(COP(=O)([O-])OP(=O)([O-])OC[C@H]1O[C@@H](n2cnc3c(N)ncnc32)[C@H](O)[C@@H]1OP(=O)([O-])[O-])[C@@H](O)C(=O)NCCC(=O)NCCSC(=O)CC(=O)[O-]
- 5 x H(+) [hydron]: CHEBI:15378; formula H, charge 1; SMILES [H+]
Right side:
- naphthalene-1,3,6,8-tetrol: CHEBI:18365; formula C10H8O4, charge 0; SMILES Oc1cc(O)c2c(O)cc(O)cc2c1
- H2O [water]: CHEBI:15377; formula H2O, charge 0; SMILES O
- 5 x CO2 [carbon dioxide]: CHEBI:16526; formula CO2, charge 0; SMILES O=C=O
- 5 x CoA [coenzyme A(4−)]: CHEBI:57287; formula C21H32N7O16P3S, charge -4; SMILES CC(C)(COP(=O)([O-])OP(=O)([O-])OC[C@H]1O[C@@H](n2cnc3c(N)ncnc32)[C@H](O)[C@@H]1OP(=O)([O-])[O-])[C@@H](O)C(=O)NCCC(=O)NCCS
Reaction SMILES (left to right): CC(C)(COP(=O)([O-])OP(=O)([O-])OC[C@H]1O[C@@H](N2C=NC3=C2N=CN=C3N)[C@H](O)[C@@H]1OP(=O)([O-])[O-])[C@@H](O)C(=O)NCCC(=O)NCCSC(=O)CC(=O)[O-].CC(C)(COP(=O)([O-])OP(=O)([O-])OC[C@H]1O[C@@H](N2C=NC3=C2N=CN=C3N)[C@H](O)[C@@H]1OP(=O)([O-])[O-])[C@@H](O)C(=O)NCCC(=O)NCCSC(=O)CC(=O)[O-].CC(C)(COP(=O)([O-])OP(=O)([O-])OC[C@H]1O[C@@H](N2C=NC3=C2N=CN=C3N)[C@H](O)[C@@H]1OP(=O)([O-])[O-])[C@@H](O)C(=O)NCCC(=O)NCCSC(=O)CC(=O)[O-].CC(C)(COP(=O)([O-])OP(=O)([O-])OC[C@H]1O[C@@H](N2C=NC3=C2N=CN=C3N)[C@H](O)[C@@H]1OP(=O)([O-])[O-])[C@@H](O)C(=O)NCCC(=O)NCCSC(=O)CC(=O)[O-].CC(C)(COP(=O)([O-])OP(=O)([O-])OC[C@H]1O[C@@H](N2C=NC3=C2N=CN=C3N)[C@H](O)[C@@H]1OP(=O)([O-])[O-])[C@@H](O)C(=O)NCCC(=O)NCCSC(=O)CC(=O)[O-].[H+].[H+].[H+].[H+].[H+]>>OC1=CC2=CC(O)=CC(O)=C2C(O)=C1.O=C=O.O=C=O.O=C=O.O=C=O.O=C=O.CC(C)(COP(=O)([O-])OP(=O)([O-])OC[C@H]1O[C@@H](N2C=NC3=C2N=CN=C3N)[C@H](O)[C@@H]1OP(=O)([O-])[O-])[C@@H](O)C(=O)NCCC(=O)NCCS.CC(C)(COP(=O)([O-])OP(=O)([O-])OC[C@H]1O[C@@H](N2C=NC3=C2N=CN=C3N)[C@H](O)[C@@H]1OP(=O)([O-])[O-])[C@@H](O)C(=O)NCCC(=O)NCCS.CC(C)(COP(=O)([O-])OP(=O)([O-])OC[C@H]1O[C@@H](N2C=NC3=C2N=CN=C3N)[C@H](O)[C@@H]1OP(=O)([O-])[O-])[C@@H](O)C(=O)NCCC(=O)NCCS.CC(C)(COP(=O)([O-])OP(=O)([O-])OC[C@H]1O[C@@H](N2C=NC3=C2N=CN=C3N)[C@H](O)[C@@H]1OP(=O)([O-])[O-])[C@@H](O)C(=O)NCCC(=O)NCCS.CC(C)(COP(=O)([O-])OP(=O)([O-])OC[C@H]1O[C@@H](N2C=NC3=C2N=CN=C3N)[C@H](O)[C@@H]1OP(=O)([O-])[O-])[C@@H](O)C(=O)NCCC(=O)NCCS.[H]O[H]
Status: approved, chemically balanced.

Enzymes curated in Swiss-Prot (3 proteins, 3 organisms):
- Streptomyces coelicolor (strain ATCC BAA-471 / A3(2) / M145): SCO1206 (Q9FCA7; experimental; PMID:12905073, PMID:15265863)
- Streptomyces griseus: rppA (Q54240; experimental; PMID:10476972)
- Streptomyces peucetius subsp. caesius: rppA (B0FYK7; experimental; PMID:18612244)

Literature: PMID:10913297, PMID:12905073

Enzyme classification: EC 2.3.1.233, 1,3,6,8-tetrahydroxynaphthalene synthase
Cross-references: MetaCyc RXN-9931
Rhea entry RHEA:41524.
